ITGA6-ITGB4-CD9 complex

Organism: Homo sapiens

Subunits:
CD9 antigen (CD9, UniProt P21926). Involved in platelet activation and aggregation. Regulates paranodal junction formation. Involved in cell adhesion, cell motility and tumor metastasis. Required for sperm-egg fusion.
Integrin alpha-6 (ITGA6, UniProt P23229). Integrin alpha-6/beta-1 is a receptor for laminin on platelets. Integrin alpha-6/beta-4 is a receptor for laminin in epithelial cells and it plays a critical structural role in the hemidesmosome.
Integrin beta-4 (ITGB4, UniProt P16144). Integrin alpha-6/beta-4 is a receptor for laminin. Plays a critical structural role in the hemidesmosome of epithelial cells. Is required for the regulation of keratinocyte polarity and motility.